3,4,5,3',4'-pentachlorobiphenyl
Macaca mulatta, Comparative Toxicogenomics Database, MeSH C023035

3,4,5,3',4'-pentachlorobiphenyl results in increased expression of mRNA:
- CYP1A1, CYP1A2 (PMID 16049271)

Interactions in context:
- 3,4,5,3',4'-pentachlorobiphenyl binds to and results in increased activity of AHR protein (PMID 16049271)
